Acyl-CoA-binding protein (gene DBI, UniProt P07107, HMDBP12630); also called ACBP, Diazepam-binding inhibitor, Endozepine, DBI, EP

Organism: Bos taurus
Specific function: Binds medium- and long-chain acyl-CoA esters with very high affinity and may function as an intracellular carrier of acyl-CoA esters. It is also able to displace diazepam from the benzodiazepine (BZD) recognition site located on the GABA type A receptor. It is therefore possible that this protein also acts as a neuropeptide to modulate the action of the GABA receptor.
Domains: ACBP (PF00887)

Pathways
PPAR signaling pathway (map03320)

Associated metabolites
Benzodiazepine

Gene Ontology
Cellular component: endoplasmic reticulum; Golgi apparatus
Molecular function: fatty-acyl-CoA binding; lipid binding

References
PMID 2881742, PMID 3525533, PMID 3663196, PMID 1622397, PMID 17953517, PMID 1518047, PMID 8358232, PMID 8503960, PMID 11491287